Olfr609 (MGI:MGI:3030443)
GO-CAM causal activity model. Organism: Mus musculus.

Annotated activities:
- Or51af1 acts causally upstream of or within sensory perception of smell [PMID 14611657]
- Or51af1 acts causally upstream of or within G protein-coupled receptor signaling pathway [PMID 14611657]
- Or51af1 has olfactory receptor activity [PMID 14611657]
Other statements:
- Or51af1 (located in membrane) [PMID 14611657]